Nitric-oxide synthase, brain (Nitric oxide synthase, brain, NOS1, UniProt P29475)

Organism: Homo sapiens
Cofactors: Heme, FAD, Flavin Mononucleotide, Tetrahydrobiopterin
EC: 1.14.13.39
Copies in the complex: 2

Reactions catalysed
Doxorubicin + NADH => Doxorubicin-semiquinone + NAD
2 L-Arginine + 3 NADPH + 4 Oxygen => 2 N(omega)-Hydroxyarginine + 2 Nitric oxide + 3 NADP + 4 Water
L-Citrulline => L-Arginine

Regulation
Disks large homolog 4 activates (+) Nitric-oxide synthase, brain
Nitric-oxide synthase, brain activates (+) Serine/threonine-protein phosphatase 2B catalytic subunit alpha isoform
Calmodulin activates (+) Nitric-oxide synthase, brain
PKA-PKC activates (+) Nitric-oxide synthase, brain
Serine/threonine-protein phosphatase PP1-alpha catalytic subunit activates (+) Nitric-oxide synthase, brain
Serine/threonine-protein phosphatase 2B catalytic subunit alpha isoform activates (+) Nitric-oxide synthase, brain
Citrulline activates (+) Nitric-oxide synthase, brain
Nitric-oxide synthase, brain activates (+) Nitric oxide
Nitric-oxide synthase, brain activates (+) L-Arginine

Function
Produces nitric oxide (NO) which is a messenger molecule with diverse functions throughout the body. In the brain and peripheral nervous system, NO displays many properties of a neurotransmitter. Probably has nitrosylase activity and mediates cysteine S-nitrosylation of cytoplasmic target proteins such SRR.